Blue copper oxidase cueO (cueO, UniProt P36649)

Organism: Escherichia coli K-12

Function
Involved in oxidoreductase activity. Probably involved in periplasmic detoxification of copper by oxidizing Cu(+) to Cu(2+) and thus preventing its uptake into the cytoplasm. Possesses phenoloxidase and ferroxidase activities and might be involved in the production of polyphenolic compounds and the prevention of oxidative damage in the periplasm.

Reactions catalysed
2-Pyrocatechuic acid + Oxygen => Hydrogen Ion + 2-Carboxymuconate